A compound

Properties:
Formula: C18H17NO4
Exact mass: 311.1158
Mol weight: 311.33

Classification:
Phytochemical compounds > Alkaloids > Alkaloids derived from tyrosine > Isoquinoline alkaloids

The compound described above: Actinodaphnine
KEGG compound C09322
Also called: Actinodaphine

Cross-references:
CAS: 517-69-1
PubChem: 11513
ChEBI: 2444
KNApSAcK: C00001790
J-GLOBAL: J15.235H
